Organism: Mus musculus
Source: miRTarBase
Content: experimentally tested microRNA to target interactions; genes are those of the organism named

Repressed targets with strong evidence (6):
- Abca1 (ATP-binding cassette, sub-family A member 1): Luciferase reporter assay, qRT-PCR, Western blot (site GAAGAAGUAAACUGGAUACUGUA, UAAACAUUUGUAAAAAUACUGUU); Luciferase reporter assay, qRT-PCR, Western blot (site UCAUGUAGUAGAUAUGACAU); PMID 23519695, 23519696
- Cab39 (calcium binding protein 39): Western blot, qRT-PCR; PMID 23705032
- Enpp6 (ectonucleotide pyrophosphatase/phosphodiesterase 6): Luciferase reporter assay, Western blot; PMID 20035504
- Pten (phosphatase and tensin homolog): Luciferase reporter assay, qRT-PCR; PMID 28104225
- Spred1 (sprouty protein with EVH-1 domain 1, related sequence): Luciferase reporter assay, qRT-PCR; PMID 28104225
- Traf6 (TNF receptor-associated factor 6): Luciferase reporter assay, qRT-PCR, Western blot; PMID 28380049

Weak evidence from HITS-CLIP, PMID 21258322 (3):
Ptp4a3, Unc5c, Gja5

Weak evidence from HITS-CLIP, PMID 23142080 (3):
- Ca10 (carbonic anhydrase 10)
- Lrig2 (leucine-rich repeats and immunoglobulin-like domains 2)
- Sptbn1 (spectrin beta, non-erythrocytic 1)

Weak evidence from HITS-CLIP, PMID 23597149 (3):
- Cebpa (CCAAT/enhancer binding protein alpha)
- Lifr (LIF receptor alpha)
- Zbtb34 (zinc finger and BTB domain containing 34)

Weak evidence from HITS-CLIP, PMID 25083871 (7):
- Bsn (bassoon)
- Uba1y (ubiquitin-activating enzyme, Chr Y)
- Hdgfl3 (HDGF like 3)
- Cdc42ep3 (CDC42 effector protein 3)
- Mapre1 (microtubule-associated protein, RP/EB family, member 1)
- Hif1a (hypoxia inducible factor 1, alpha subunit)
- Rcor3 (REST corepressor 3)

Weak evidence from HITS-CLIP, PMID 26203562 (1):
- Map7d1 (MAP7 domain containing 1)

microRNA: mmu-miR-144-3p
